A compound

Properties:
Formula: C21H31FO3
Exact mass: 350.2257
Mol weight: 350.4674

The compound described above: 5alpha-Androstane-2alpha-fluoro-17beta-ol-3-one acetate
KEGG compound C15166
Also called: (2alpha,5alpha,17beta)-17-(Acetyloxy)-2-fluoro-androstan-3-one

Cross-references:
PubChem: 17396163
ChEBI: 79684
NIKKAJI: J2.793.225H
